Relations of Homo sapiens KIF22 in PhosphoSitePlus, through Pathway Commons

KIF22 has its phosphorylation controlled by CDK1 [PMID 12727876, 18452278, 18669648, 19276368, 19664995, 19690332 and 17 more].